Ortholog: ubiquinol-cytochrome c reductase subunit 6
KEGG ortholog K00416
Symbol: QCR6, UQCRH

Pathways:
* Oxidative phosphorylation (map00190)
* Metabolic pathways (map01100)
* Cardiac muscle contraction (map04260)
* Thermogenesis (map04714)
* Non-alcoholic fatty liver disease (map04932)
* Alzheimer disease (map05010)
* Parkinson disease (map05012)
* Amyotrophic lateral sclerosis (map05014)
* Huntington disease (map05016)
* Prion disease (map05020)
* Pathways of neurodegeneration - multiple diseases (map05022)
* Chemical carcinogenesis - reactive oxygen species (map05208)
* Diabetic cardiomyopathy (map05415)

Modules:
* Cytochrome bc1 complex (M00152)

Diseases:
* Mitochondrial complex III deficiency (H02086)

Genes in model organisms:
* Homo sapiens (human): UQCRHL, UQCRH
* Mus musculus (house mouse): Uqcrh
* Drosophila melanogaster (fruit fly): UQCR-11L, UQCR-11
* Caenorhabditis elegans (nematode): T27E9.2
* Saccharomyces cerevisiae (budding yeast): QCR6
* Arabidopsis thaliana (thale cress): AT1G15120, AT2G01090
* Rattus norvegicus (rat): Uqcrh
* Danio rerio (zebrafish): uqcrh
* Schizosaccharomyces pombe (fission yeast): qcr6
* Oryza sativa japonica (Japanese rice): 112937910, 4349859

Cross-references:
* GO: 0008121

References:
* Ohta S et al. An extremely acidic amino-terminal presequence of the precursor for the human mitochondrial hinge protein. FEBS Lett 226:171-5 (1987) PMID:2826252
